MNXR163983: long-chain fatty acid adenylase/transferase FadD23

Reaction: a stearoyl-[(hydroxy)phthioceranic acid synthase] + diphosphate + AMP = a holo-[(hydroxy)phthioceranic acid synthase] + octadecanoate + ATP
Mass and charge balanced.
EC numbers: 6.2.1.57 (long-chain fatty acid adenylase/transferase FadD23)

The same reaction in each source database:
- MetaCyc RXN-18542: ATP + stearate + a holo-[(hydroxy)phthioceranic acid synthase] => AMP + diphosphate + a stearoyl-[(hydroxy)phthioceranic acid synthase]
